One subsystem of Zymomonas mobilis ZM4 (BioModels BIOMD0000001088), a genome-scale metabolic model of Zymomonas mobilis: 20 reactions and 18 genes.
The model assigns no subsystems; reactions are grouped by the KEGG pathway of their KEGG reaction, so a group may be only a fragment of its pathway.

- ADP; Adenosine 5'-diphosphate + Orthophosphate; Phosphate; Phosphoric acid; Orthophosphoric acid + L-Glutamate; L-Glutamic acid; L-Glutaminic acid; Glutamate + L-Asparaginyl-tRNA(Asn) ⇌ H2O;Water + ATP; Adenosine 5'-triphosphate + L-Glutamine; L-2-Aminoglutaramic acid + L-Aspartyl-tRNA(Asn) in the cytoplasm. asparaginyl-tRNA synthase (glutamine-hydrolysing) (EC 6.3.5.6), encoded by Q5NPF4 and Q5NPF3 and Q5NPF2.
- ATP; Adenosine 5'-triphosphate + L-Tyrosine; (S)-3-(p-Hydroxyphenyl)alanine; (S)-2-Amino-3-(p-hydroxyphenyl)propionic acid; Tyrosine + tRNA(Tyr) ⇌ Diphosphate; Diphosphoric acid; Pyrophosphate; Pyrophosphoric acid; PPi + AMP; Adenosine 5'-monophosphate; Adenylic acid; Adenylate; 5'-AMP; 5'-Adenylic acid; 5'-Adenosine monophosphate; Adenosine 5'-phosphate + L-Tyrosyl-tRNA(Tyr) in the cytoplasm. tyrosyl-tRNA synthetase (EC 6.1.1.1), no gene assigned.
- ATP; Adenosine 5'-triphosphate + L-Threonine; 2-Amino-3-hydroxybutyric acid + tRNA(Thr) ⇌ Diphosphate; Diphosphoric acid; Pyrophosphate; Pyrophosphoric acid; PPi + AMP; Adenosine 5'-monophosphate; Adenylic acid; Adenylate; 5'-AMP; 5'-Adenylic acid; 5'-Adenosine monophosphate; Adenosine 5'-phosphate + L-Threonyl-tRNA(Thr) in the cytoplasm. threonyl-tRNA synthetase (EC 6.1.1.3), no gene assigned.
- ATP; Adenosine 5'-triphosphate + L-Leucine; 2-Amino-4-methylvaleric acid; (2S)-alpha-2-Amino-4-methylvaleric acid; (2S)-alpha-Leucine + tRNA(Leu) ⇌ Diphosphate; Diphosphoric acid; Pyrophosphate; Pyrophosphoric acid; PPi + AMP; Adenosine 5'-monophosphate; Adenylic acid; Adenylate; 5'-AMP; 5'-Adenylic acid; 5'-Adenosine monophosphate; Adenosine 5'-phosphate + L-Leucyl-tRNA;L-Leucyl-tRNA(Leu) in the cytoplasm. leucyl-tRNA synthetase (EC 6.1.1.4), no gene assigned.
- ATP; Adenosine 5'-triphosphate + L-Isoleucine; 2-Amino-3-methylvaleric acid + tRNA(Ile) ⇌ Diphosphate; Diphosphoric acid; Pyrophosphate; Pyrophosphoric acid; PPi + AMP; Adenosine 5'-monophosphate; Adenylic acid; Adenylate; 5'-AMP; 5'-Adenylic acid; 5'-Adenosine monophosphate; Adenosine 5'-phosphate + L-Isoleucyl-tRNA(Ile) in the cytoplasm. isoleucyl-tRNA synthetase (EC 6.1.1.5), encoded by Q5NQQ7.
- ATP; Adenosine 5'-triphosphate + L-Lysine; Lysine acid; 2,6-Diaminohexanoic acid + tRNA(Lys) ⇌ Diphosphate; Diphosphoric acid; Pyrophosphate; Pyrophosphoric acid; PPi + AMP; Adenosine 5'-monophosphate; Adenylic acid; Adenylate; 5'-AMP; 5'-Adenylic acid; 5'-Adenosine monophosphate; Adenosine 5'-phosphate + L-Lysyl-tRNA;L-Lysyl-tRNA(Lys) in the cytoplasm. lysyl-tRNA synthetase (EC 6.1.1.6), encoded by Q5NP46.
- ATP; Adenosine 5'-triphosphate + L-Alanine; L-2-Aminopropionic acid; L-alpha-Alanine + tRNA(Ala) ⇌ Diphosphate; Diphosphoric acid; Pyrophosphate; Pyrophosphoric acid; PPi + AMP; Adenosine 5'-monophosphate; Adenylic acid; Adenylate; 5'-AMP; 5'-Adenylic acid; 5'-Adenosine monophosphate; Adenosine 5'-phosphate + L-Alanyl-tRNA;L-Alanyl-tRNA(Ala) in the cytoplasm. alanyl-tRNA synthetase (EC 6.1.1.7), no gene assigned.
- ATP; Adenosine 5'-triphosphate + L-Methionine; Methionine; L-2-Amino-4methylthiobutyric acid + tRNA(Met) ⇌ Diphosphate; Diphosphoric acid; Pyrophosphate; Pyrophosphoric acid; PPi + AMP; Adenosine 5'-monophosphate; Adenylic acid; Adenylate; 5'-AMP; 5'-Adenylic acid; 5'-Adenosine monophosphate; Adenosine 5'-phosphate + L-Methionyl-tRNA;L-Methionyl-tRNA(Met) in the cytoplasm. methionyl-tRNA synthetase (EC 6.1.1.10), encoded by Q5NNJ4.
- ATP; Adenosine 5'-triphosphate + L-Serine; L-2-Amino-3-hydroxypropionic acid; L-3-Hydroxy-alanine; Serine + tRNA(Ser) ⇌ Diphosphate; Diphosphoric acid; Pyrophosphate; Pyrophosphoric acid; PPi + AMP; Adenosine 5'-monophosphate; Adenylic acid; Adenylate; 5'-AMP; 5'-Adenylic acid; 5'-Adenosine monophosphate; Adenosine 5'-phosphate + L-Seryl-tRNA(Ser) in the cytoplasm. seryl-tRNA synthetase (EC 6.1.1.11), encoded by Q5NNV0.
- ATP; Adenosine 5'-triphosphate + L-Serine; L-2-Amino-3-hydroxypropionic acid; L-3-Hydroxy-alanine; Serine + tRNA(Sec) ⇌ Diphosphate; Diphosphoric acid; Pyrophosphate; Pyrophosphoric acid; PPi + AMP; Adenosine 5'-monophosphate; Adenylic acid; Adenylate; 5'-AMP; 5'-Adenylic acid; 5'-Adenosine monophosphate; Adenosine 5'-phosphate + L-Seryl-tRNA(Sec) in the cytoplasm. seryl-tRNA synthetase (selenocystein) (EC 6.1.1.11), encoded by Q5NNV0.
- ATP; Adenosine 5'-triphosphate + L-Aspartate; L-Aspartic acid; 2-Aminosuccinic acid; L-Asp + tRNA(Asp) ⇌ Diphosphate; Diphosphoric acid; Pyrophosphate; Pyrophosphoric acid; PPi + AMP; Adenosine 5'-monophosphate; Adenylic acid; Adenylate; 5'-AMP; 5'-Adenylic acid; 5'-Adenosine monophosphate; Adenosine 5'-phosphate + L-Aspartyl-tRNA(Asp) in the cytoplasm. aspartyl-tRNA synthetase (EC 6.1.1.12), encoded by Q5NPM1.
- ATP; Adenosine 5'-triphosphate + Glycine; Aminoacetic acid; Gly + tRNA(Gly) ⇌ Diphosphate; Diphosphoric acid; Pyrophosphate; Pyrophosphoric acid; PPi + AMP; Adenosine 5'-monophosphate; Adenylic acid; Adenylate; 5'-AMP; 5'-Adenylic acid; 5'-Adenosine monophosphate; Adenosine 5'-phosphate + Glycyl-tRNA(Gly) in the cytoplasm. glycyl-tRNA synthetase (EC 6.1.1.14), encoded by Q5NMJ2 and Q5NMJ1.
- ATP; Adenosine 5'-triphosphate + L-Proline; 2-Pyrrolidinecarboxylic acid + tRNA(Pro) ⇌ Diphosphate; Diphosphoric acid; Pyrophosphate; Pyrophosphoric acid; PPi + AMP; Adenosine 5'-monophosphate; Adenylic acid; Adenylate; 5'-AMP; 5'-Adenylic acid; 5'-Adenosine monophosphate; Adenosine 5'-phosphate + L-Prolyl-tRNA(Pro) in the cytoplasm. prolyl-tRNA synthetase (EC 6.1.1.15), encoded by P0DJA8.
- ATP; Adenosine 5'-triphosphate + L-Cysteine; L-2-Amino-3-mercaptopropionic acid + tRNA(Cys) ⇌ Diphosphate; Diphosphoric acid; Pyrophosphate; Pyrophosphoric acid; PPi + AMP; Adenosine 5'-monophosphate; Adenylic acid; Adenylate; 5'-AMP; 5'-Adenylic acid; 5'-Adenosine monophosphate; Adenosine 5'-phosphate + L-Cysteinyl-tRNA(Cys) in the cytoplasm. cysteinyl-tRNA synthetase (EC 6.1.1.16), encoded by Q5NR44.
- ATP; Adenosine 5'-triphosphate + L-Glutamate; L-Glutamic acid; L-Glutaminic acid; Glutamate + tRNA(Glu) ⇌ Diphosphate; Diphosphoric acid; Pyrophosphate; Pyrophosphoric acid; PPi + AMP; Adenosine 5'-monophosphate; Adenylic acid; Adenylate; 5'-AMP; 5'-Adenylic acid; 5'-Adenosine monophosphate; Adenosine 5'-phosphate + L-Glutamyl-tRNA(Glu) in the cytoplasm. glutamyl-tRNA synthetase (EC 6.1.1.17), encoded by Q5NP36 or Q5NL22.
- ATP; Adenosine 5'-triphosphate + L-Glutamine; L-2-Aminoglutaramic acid + tRNA(Gln) ⇌ Diphosphate; Diphosphoric acid; Pyrophosphate; Pyrophosphoric acid; PPi + AMP; Adenosine 5'-monophosphate; Adenylic acid; Adenylate; 5'-AMP; 5'-Adenylic acid; 5'-Adenosine monophosphate; Adenosine 5'-phosphate + Glutaminyl-tRNA;L-Glutaminyl-tRNA(Gln);Glutaminyl-tRNA(Gln);Gln-tRNA(Gln) in the cytoplasm. glutaminyl-tRNA synthetase (EC 6.1.1.18), no gene assigned.
- ATP; Adenosine 5'-triphosphate + L-Arginine; (S)-2-Amino-5-guanidinovaleric acid; L-Arg + tRNA(Arg) ⇌ Diphosphate; Diphosphoric acid; Pyrophosphate; Pyrophosphoric acid; PPi + AMP; Adenosine 5'-monophosphate; Adenylic acid; Adenylate; 5'-AMP; 5'-Adenylic acid; 5'-Adenosine monophosphate; Adenosine 5'-phosphate + L-Arginyl-tRNA(Arg) in the cytoplasm. arginyl-tRNA synthetase (EC 6.1.1.19), encoded by Q5NP93.
- ATP; Adenosine 5'-triphosphate + L-Phenylalanine; (S)-alpha-Amino-beta-phenylpropionic acid + tRNA(Phe) ⇌ Diphosphate; Diphosphoric acid; Pyrophosphate; Pyrophosphoric acid; PPi + AMP; Adenosine 5'-monophosphate; Adenylic acid; Adenylate; 5'-AMP; 5'-Adenylic acid; 5'-Adenosine monophosphate; Adenosine 5'-phosphate + L-Phenylalanyl-tRNA(Phe) in the cytoplasm. phenylalanyl-tRNA synthetase (EC 6.1.1.20), encoded by Q5NMC3 and Q5NMC2.
- ATP; Adenosine 5'-triphosphate + L-Histidine; (S)-alpha-Amino-1H-imidazole-4-propionic acid + tRNA(His) ⇌ Diphosphate; Diphosphoric acid; Pyrophosphate; Pyrophosphoric acid; PPi + AMP; Adenosine 5'-monophosphate; Adenylic acid; Adenylate; 5'-AMP; 5'-Adenylic acid; 5'-Adenosine monophosphate; Adenosine 5'-phosphate + L-Histidyl-tRNA(His) in the cytoplasm. histidyl-tRNA synthetase (EC 6.1.1.21), no gene assigned.
- 10-Formyltetrahydrofolate; 10-Formyl-THF + L-Methionyl-tRNA;L-Methionyl-tRNA(Met) ⇌ H+;Hydron + Tetrahydrofolate; 5,6,7,8-Tetrahydrofolate; Tetrahydrofolic acid; THF; (6S)-Tetrahydrofolate; (6S)-Tetrahydrofolic acid; (6S)-THFA + N-Formylmethionyl-Trna in the cytoplasm. methionyl-tRNA formyltransferase (EC 2.1.2.9), encoded by Q5NPC5.

Subsystem: Aminoacyl-tRNA biosynthesis